A drug

## Properties
  Formula: C6H12N2S4
  Exact mass: 239.9883
  Mol weight: 240.44

## Efficacy
  Antifungal

Name of this drug: Thiram (USAN/INN)
KEGG drug D06114
Also called: Tetramethylthiuram disulfide; Rezifilm (TN)

## Classification
  Anatomical Therapeutic Chemical (ATC) classification > P ANTIPARASITIC PRODUCTS, INSECTICIDES AND REPELLENTS > P03 ECTOPARASITICIDES, INCL. SCABICIDES, INSECTICIDES AND REPELLENTS > P03A ECTOPARASITICIDES, INCL. SCABICIDES > P03AA Sulfur containing products > P03AA05 Thiram

## Comment
  Thiocarbamate
  Component of Nobecutane L (TN)
  Same as: C11160
  ATC code: P03AA05

## Cross-references
  CAS: 137-26-8
  PubChem: 47207772
  LigandBox: D06114
  NIKKAJI: J2.949A
